Possible Homo sapiens genes, matched automatically to the figure's text: POLDIP2, RHOA, ECT2, NOX4, TRPV1, CLPX, HIF1A, LIPT1, CCND1, CDH2

Caption: The role of POLDIP2 in the modulation of disease-related signaling pathways. (A) Domain map of POLDIP2. POLDIP2 contains an N-terminal mitochondrial targeting peptide (mTP) and two main functional domains: a DUF525 domain and a hemimethylated YccV-like domain. DUF525 may be involved in protein-protein interaction and cation efflux, respectively. YccV may bind to DNA and regulate its expression. (B) POLDIP2 can increase the focal adhesion turnover and cell polarization of VSMCs. POLDIP2 participates in the migration of VSMCs by promoting the NOX4/RhoA/FAK pathway. POLDIP2 is involved in the cytokinesis and proliferation of VSMCs by activating RhoGEF epithelial cell transformation sequence 2 (ECT2) and its downstream molecule RhoA. (C) POLDIP2 is a novel regulator of Tau aggregation in Alzheimer’s disease and another tauopathy. Expression of POLDIP2 can be increased in neuronal cells by the multiple stresses, including Aβ, TNF-α, and H2O2. POLDIP2 overexpression can induce impairments of autophagy activity and partially proteasome activity and subsequently result in Tau aggregation. (D) In the TGF-β-induced rat renal myofibroblast differentiation model, the activation of the RhoA/Rock/POLDIP2/NOX4/ROS pathway can induce the activation of renal myofibroblasts, which may be of great significance in the pathogenesis of renal fibrosis. (E) Lin et al. have studied the effect of NOX4/p22phox/POLDIP2 interactions on the activity of TRPV1-mediated mechanosensation. Using co-immunoprecipitation experiments, they have demonstrated that POLDIP2 can interact with NOX4 and p22phox in renal pelvis lysates. The elevation of intrapelvic pressure (IPP) stimulates POLDIP2 expression and enhances the association between POLDIP2 and p22phox, which further activates NOX4. NOX4 stimulates TRPV1 by producing H2O2, increases the release of substrate P (SP), and boosts afferent renal nerve activity (ARNA). The mechanism clarifies the cause of renal non-response to fluid retention and provides a new therapeutic strategy for relieving abnormal fluid retention. (F) POLDIP2, a mitochondrial protein, can increase mitochondrial lipoacylation, enhance cell respiration, and reduce the growth rate of cancer cells. POLDIP2 binding to CLPX can restrain lipoic acid-activating enzyme Ac-CoA synthetase medium-chain family member 1 (ACSM1) degradation. Consequently, lipoyl-AMP is produced, and lipoyltransferase 1 (LIPT1) has a substrate for the lipoylation of dihydrolipoamide S-acetyltransferase (DLAT) and dihydrolipoamide S-succinyltransferase (DLST). The lipoylation promotes the tricarboxylic acid (TCA) cycle, leading to prolyl hydroxylase-2 (PHD2) production and HIF-1α degradation. However, POLDIP2 expression is declined in breast cancer cells. (G) POLDIP2 is downregulated in NSCLC tissues, and the overexpressed POLDIP2 increases the anchorage independent growth (AIG) and proliferation of NSCLC cells. As shown in the mechanism study, POLDIP2 knockdown can significantly impair the expression of cell proliferation, cyclin D1, epithelial mesenchymal transition (EMT) markers, cdh2, and slug and twist, thereby indicating that POLDIP2 participates in regulating tumor growth and invasiveness.
Paper: The polymerase δ-interacting protein family and their emerging roles in diseases. Peiluo Huang, et al. Front Med (Lausanne). 2022;9:1026931. PMC9679015, F2
Pathway figure: Polymerase D-interacting protein family and their emerging roles in diseases
